MC-7181
KEGG compound C11070

Properties:
  Formula: C14H8Cl2FNO5
  Exact mass: 358.9764
  Mol weight: 360.12

Cross-references:
  PubChem: 13252
  ChEBI: 6616
  NIKKAJI: J1.620.327K
